Mir541 (MGI:MGI:3619430)
GO-CAM causal activity model. Organism: Mus musculus.

Annotated activities:
- Mir541 acts causally upstream of or within long-term synaptic potentiation [PMID 25858512]
- Mir541 acts causally upstream of or within type B pancreatic cell development [PMID 17804764]